zinc finger and BTB domain-containing protein 33
KEGG ortholog K10507
Symbol: ZBTB33, KAISO

Functional classification
* KEGG Orthology (KO) > Brite Hierarchies > Protein families: genetic information processing > Transcription factors
* KEGG Orthology (KO) > Brite Hierarchies > Protein families: genetic information processing > Ubiquitin system
* KEGG Orthology (KO) > Brite Hierarchies > Protein families: genetic information processing > Chromosome and associated proteins
* Transcription factors > Eukaryotic type > Zinc finger > Cys2His2 BTB-ZF factors
* Ubiquitin system > Ubiquitin ligases (E3) > Multi subunit Ring-finger type E3 > Cul3 complex > Adoptor and target recognizing subunit (BTB)
* Chromosome and associated proteins > Eukaryotic type > Heterochromatin formation proteins > MBPs (metylated DNA binding proteins)

Genes in model organisms
* Homo sapiens (human): ZBTB33
* Mus musculus (house mouse): Zbtb33
* Rattus norvegicus (rat): Zbtb33
* Danio rerio (zebrafish): zbtb33

References
* Prokhortchouk A et al. The p120 catenin partner Kaiso is a DNA methylation-dependent transcriptional repressor. Genes Dev 15:1613-8 (2001) doi:10.1101/gad.198501
